Aceprometazine H1 Antihistamine Smooth Muscle Relaxation Action Pathway (SMP0174976, PW176662)

Organism: Homo sapiens
Category: Metabolite Pathway / Drug Action

Proteins:
Protein kinase C alpha type (PRKCA, P17252); Myosin light chain kinase, smooth muscle (MYLK, Q15746); Histamine H1 receptor (HRH1, P35367); Voltage-dependent P/Q-type calcium channel subunit alpha-1A (CACNA1A, O00555); Voltage-dependent L-type calcium channel subunit beta-1 (CACNB1, Q02641); Voltage-dependent calcium channel subunit alpha-2/delta-2 (CACNA2D2, Q9NY47); Inositol 1,4,5-trisphosphate receptor type 1 (ITPR1, Q14643); Myosin light chain 3 (MYL3, P08590); Calmodulin-1 (CALM1, P0DP23); Phospholipase; Calmodulin; Kinase

Genes in the diagram:
GNAQ, PLCB1, PPP1CB

Compounds and other labels in the diagram:
Aceprometazine; Calcium; diacylglycerol; Histamine; Inhibition; Inositol 1,4,5-trisphosphate; Magnesium; Manganese; Phosphatidylinositol 4,5-bisphosphate; Protein

Description:
Aceprometazine is a is a drug with neuroleptic and anti-histamine properties. Although not widely prescribed, it is used in combination with meprobamate for the treatment of sleep disorders in France under the trade name Mepronizine. Aceprometazine, acting as an H1-receptor antagonist can induce sedation by being able to cross the blood-brain-barrier and binding to H1-receptors in the central nervous system. H1-antihistamines interfere with the agonist action of histamine at the H1 receptor and are administered to attenuate inflammatory process in order to treat conditions such as allergic rhinitis, allergic conjunctivitis, and urticaria. H1-antihistamines act on H1 receptors in T-cells to inhibit the immune response, in blood vessels to constrict dilated blood vessels, and in smooth muscles of lungs and intestines to relax those muscles. Allergies causes blood vessel dilation which causes swelling (edema) and fluid leakage.

References:
PMID 29126136, PMID 17139284, PMID 17016423, PMID 26499181, PMID 6385987, PMID 7925473, PMID 12508121, PMID 3417683, PMID 3357795, PMID 2789520, PMID 11118617, PMID 10760467, PMID 9628581, PMID 10198165, PMID 8575746, PMID 9160829, PMID 11176968, PMID 10049321